A KEGG ortholog group

[Pathways]
Neuroactive ligand-receptor interaction (map04080)

Name of this ortholog: secreted Ly-6/uPAR-related protein 2
KEGG ortholog K23682
Symbol: SLURP2

[Genes in model organisms]
Homo sapiens (human): SLURP2
Mus musculus (house mouse): Slurp2
Rattus norvegicus (rat): Slurp2

[Cross-references]
GO: 0030548
TC: 8.A.31.1

[References]
Tsuji H et al. SLURP-2, a novel member of the human Ly-6 superfamily that is up-regulated in psoriasis vulgaris. Genomics 81:26-33 (2003) PMID:12573258
